Pulmonary fibrosis
Key event 1458, AOP-Wiki

Level of organisation: Organ
Organ: lung
Upstream events: Increase, Collagen accumulation; Epithelial Mesenchymal Transition; Increase, Extracellular matrix deposition
Taxa (evidence): humans (high), mouse (high), rat (high)
Life stages: Adults (high)
Sex: Unspecific (high)

Part of:
- Substance interaction with the pulmonary resident cell membrane components leading to pulmonary fibrosis (AOP 173, as adverse outcome)
- Latent Transforming Growth Factor beta1 activation leads to pulmonary fibrosis (AOP 241, as adverse outcome)
- Toll-like receptor 4 activation and peroxisome proliferator-activated receptor gamma inactivation leading to pulmonary fibrosis (AOP 347, as adverse outcome)
- AOPs of amorphous silica nanoparticles: ROS-mediated oxidative stress increased respiratory dysfunction and diseases. (AOP 481, as key event)
- Activation of Transient Receptor Potential A1 (TRPA1) Leading to Pulmonary Fibrosis (AOP 655, as adverse outcome)

How it works:
Pulmonary fibrosis is broadly defined as the thickening or scarring of lung tissue, due to excessive deposition of extracellular matrix. In the normal human lung, the nasopharynx and the conducting airways are mainly covered by epithelium composed of ciliated, mucous secreting cells in direct contact with the basement membrane with submucosal glands containing goblet, duct, and serous cells also contributing to the fluid balance and mucous production (Koval and Sidhaye, 2017). Within this epithelium, basal cells are found which are stimulated to proliferate and differentiate in response to injury (Koval and Sidhaye, 2017). Further down the lung, in the terminal bronchiole region, the epithelium does not contain submucosal glands, but instead contains club cells which produce pulmonary surfactant and can differentiate into bronchiolar or alveolar epithelial cells (AECs). Finally, in the terminal airspaces, the epithelium is made up entirely of type I and type II AECs. In between the two adjacent alveoli are two layers of alveolar epithelium resting on basement membrane, which consists of interstitial space, pulmonary capillaries, elastin and collagen fibres. Thus, the alveolar capillary membrane (ACM), where gas exchange takes place, is made up of the alveolar epithelium and alveolar endothelium (Gracey et al, 1968). In pulmonary fibrosis, damage to the pulmonary epithelium results in excessive deposition of collagen by constitutively activated myofibroblasts during the wound healing response. This causes a pronounced decrease in the number of capillaries within the alveolar septa with asymmetric deposition of collagen and cells between part of the surface of a capillary and the nearby alveolar lining. In areas where capillaries are not present, the ACM is occupied with collagen and cells.

How it is measured or detected:
In vivo, histopathological analysis is used for assessing fibrotic lung disease. Morphometric analysis of the diseased area versus total lung area is used to quantitatively stage the fibrotic disease. Although, some inconsistencies can be introduced during the analysis due to the experience of the individual scoring the disease, the histological stain, etc., a numerical scale with grades from 0 to 8, originally developed by Ashcroft et al., 1988 is assigned to indicate the amount of fibrotic tissue in histological samples. This scale is applied to diagnose lung fibrosis in both human and animal samples. Modifications to this scoring system were proposed (Hubner et al., 2008), which enables morphological distinctions thus enabling a better grading of the disease. Using the modified scoring system, bleomycin induced lung fibrosis in rats was scored as follows: Grade 0 – normal lung, Grade 1 – isolated alveolar septa with gentle fibrotic changes, Grade 2 – knot like formation in fibrotic areas in alveolar septa, Grade 3 – contiguous fibrotic walls of alveolar septa, Grade 4 – single fibrotic masses, Grade 5 – confluent fibrotic masses, Grade 6 – large contiguous fibrotic masses, Grade 7 – air bubbles and Grade 8 – fibrotic obliteration. Further morphometric analysis can be conducted to quantify the total disease area (Nikota et al., 2017).
Lungs are formalin fixed and paraffin embedded such that an entire cross section of lung can be presented on a slide. The entire cross section is captured in a series of images using wide field light microscope. Areas of alveolar epithelium thickening and consolidated air space are identified. ImageJ software (freely available) is used to trace the total area (green line) and the diseased area (red line) imaged and quantified. The diseased area is equal to disease area/total area (Nikota et al., 2017).
In vitro, there is no single assay that can measure the alveolar thickness. However, a combination of assays spanning various KEs described above provide a measure of the extent of fibrogenesis potential of tested substances. Real-time reverse transcription-polymerase chain reaction (qRT-PCR) and enzyme-linked immunosorbent assays (ELISA) measuring increased collagen, Transforming growth factor beta 1 (TGF-β1) and various pro-inflammatory mediators are used as sensitive markers of potential of substances to induce the adverse outcome of lung fibrosis.

References:
1. Ashcroft T, Simpson JM, Timbrell V. Simple method of estimating severity of pulmonary fibrosis on a numerical scale. J Clin Pathol. 1988 Apr;41(4):467-70. doi: 10.1136/jcp.41.4.467.
2. Gracey DR, Divertie MB, Brown AL Jr. Alveolar-capillary membrane in idiopathic interstitial pulmonary fibrosis. Electron microscopic study of 14 cases. Am Rev Respir Dis. 1968 Jul;98(1):16-21. doi: 10.1164/arrd.1968.98.1.16.
3. Hübner RH, Gitter W, El Mokhtari NE, Mathiak M, Both M, Bolte H, Freitag-Wolf S, Bewig B. Standardized quantification of pulmonary fibrosis in histological samples. Biotechniques. 2008 Apr;44(4):507-11, 514-7. doi: 10.2144/000112729.
4. Koval M, Sidhaye VK. Introduction: The Lung Epithelium. In: Sidhaye VK, Koval M, editors. Lung Epithelial Biology in the Pathogenesis of Pulmonary Disease. Boston: Academic Press; 2017. p. xiii-xviii. Elsevier.
5. Nikota J, Banville A, Goodwin LR, Wu D, Williams A, Yauk CL, Wallin H, Vogel U, Halappanavar S. Stat-6 signaling pathway and not Interleukin-1 mediates multi-walled carbon nanotube-induced lung fibrosis in mice: insights from an adverse outcome pathway framework. Part Fibre Toxicol. 2017 Sep 13;14(1):37. doi: 10.1186/s12989-017-0218-0.